MNXR135261: Pregnenolone,hydrogen-donor:oxygen oxidoreductase (21-hydroxylating)

Reaction: AH2 (MNXM1102421) + pregnenolone (MNXM735193) + O2 (MNXM735438) = A (MNXM35) + 21-hydroxypregnenolone (MNXM735991) + H2O (WATER)
Not balanced or not checked.
EC numbers: 1.14.99.10 (Transferred entry: 1.14.14.16)

The same reaction in each source database:
- ModelSEED rxn06483 (Pregnenolone,hydrogen-donor:oxygen oxidoreductase (21-hydroxylating); R03784): O2 + Pregnenolone + AH2 = H2O + 21-Hydroxypregnenolone + A
